Gas
Organism: Homo sapiens
Source: NeuronChatDB

Ligand -> receptor pairs (+ joins subunits):
- CO (made or released through HMOX1+HMOX2) -> GUCY1B1
- CO (made or released through HMOX1+HMOX2) -> GUCY1B2
- CO (made or released through HMOX1+HMOX2) -> GUCY1A1
- CO (made or released through HMOX1+HMOX2) -> GUCY1A2
- NO (made or released through NOS1+NOS2+NOS3) -> GUCY1B1
- NO (made or released through NOS1+NOS2+NOS3) -> GUCY1B2
- NO (made or released through NOS1+NOS2+NOS3) -> GUCY1A1
- NO (made or released through NOS1+NOS2+NOS3) -> GUCY1A2

Ligand-side genes: HMOX1 (Heme oxygenase 1); HMOX2 (Heme oxygenase 2); NOS1 (Nitric oxide synthase 1); NOS2 (Nitric oxide synthase, inducible); NOS3 (Nitric oxide synthase 3)
Receptor genes: GUCY1A1 (Guanylate cyclase soluble subunit alpha-1); GUCY1A2 (Guanylate cyclase soluble subunit alpha-2); GUCY1B1 (Guanylate cyclase soluble subunit beta-1); GUCY1B2 (Putative guanylate cyclase soluble subunit beta-2)